One subsystem of iCHOv1_DG44, a genome-scale metabolic model of Cricetulus griseus: 7 reactions.
The model file names no subsystems; reactions are grouped by the subsystem or pathway that their identifiers have in BiGG, VMH, KEGG or MetaCyc, so a group may be only a fragment of its pathway.

- Dephospho-CoA + H2O => AMP + 2 H+ + Pantetheine 4'-phosphate in the extracellular space. Pyrophasphatase (dephospho-CoA, extracellular) (EC 3.6.1.9), no gene assigned.
- H2O + Pantetheine 4'-phosphate => Phosphate + Pantetheine in the extracellular space. Phosphatase, Extracellular (EC 3.1.3.-), no gene assigned.
- ATP + Pantetheine => ADP + H+ + Pantetheine 4'-phosphate in the mitochondria. ATP:pantothenate 4-phosphotransferase Pantothenate and CoA biosynthesis EC:2.7.1.33 (EC 2.7.1.34), no gene assigned.
- N-((R)-4-Phosphopantothenoyl)-L-cysteine + H+ <=> CO2 + Pantetheine 4'-phosphate in the mitochondria. N-[(R)-4-Phosphopantothenoyl]-L-cysteine carboxy-lyase Pantothenate and CoA biosynthesis EC:4.1.1.36, no gene assigned.
- N-[(R)-pantothenoyl]-L-cysteinate + H+ <=> CO2 + Pantetheine in the cytosol. N-((R)-Pantothenoyl)-L-cysteine carboxy-lyase Pantothenate and CoA biosynthesis EC:4.1.1.30, no gene assigned.
- Acyl carrier protein + H2O => Apo-ACP + Pantetheine 4'-phosphate in the cytosol. [Acyl-carrier-protein] 4-pantetheine-phosphohydrolase Pantothenate and CoA biosynthesis EC:3.1.4.14, no gene assigned.
- Apo-ACP + CoA => Acyl carrier protein + Adenosine 3',5'-bisphosphate in the cytosol. CoA:apo-[acyl-carrier-protein] pantetheinephosphotransferase Pantothenate and CoA biosynthesis EC:2.7.8.7, no gene assigned.

Subsystem: COA SYNTHESIS